Automatic matches of the figure's words to Homo sapiens gene names (unchecked): BIN2, VSX1, BAK1, YWHAQ

Caption: Current Model of BR Signal Transduction.The active BR, brassinolide (BL), binds to the extracellular domain of the BRI1 receptor kinase, promoting a basal BRI1 kinase activity that phosphorylates the negative regulator BKI1 on Y211, releasing it from the membrane and allowing BRI1 to associate with BAK1 or its homologs BKK1 and SERK1. BRI1 and BAK1 transphosphorylate each other on specific residues, which enhances the signaling capacity of BRI1, leading to phosphorylation of BSK1 and its release from the receptor complex. Activated BSK1 associates with and activates BSU1, which dephosphorylates the BIN2 kinase on Tyr-200, inactivating it. The unphosphorylated forms of BES1 and BZR1 transcription factors then accumulate (with aid of PP2A) and bind to the promoters of BR-regulated target genes, eliciting a specific physiological response such as cell elongation. Positive regulators of the pathway are shown in black, with negative regulators in red. For simplicity, the nuclear or cytoplasmic localization of BSU1, BIN2, BES1, and BZR1 are not shown in this model but are discussed in more detail in the text.
Paper: Brassinosteroid Signal Transduction: From Receptor Kinase Activation to Transcriptional Networks Regulating Plant Development REVIEW. Steven D. Clouse. Plant Cell. 2011 Apr;23(4):1219-1230. PMC3101532, F2
Pathway figure: Brassinosteroid Signal Transduction: From Receptor Kinase Activation to Transcriptional Networks Regulating Plant Development REVIEW
